Reactions of EC class 2.7.2 outside named pathways (BKMS-react)

- acetate kinase (EC 2.7.2.1); branched-chain-fatty-acid kinase (EC 2.7.2.14); fatty acid kinase (EC 2.7.2.18); butyrate kinase (EC 2.7.2.7): ATP + 2-methylpropanoate = ADP + 2-methylpropanoyl phosphate
   note: natural substrates
   ids: KEGG R04002; MetaCyc BRANCHED-CHAIN-FATTY-ACID-KINASE-RXN; SABIO-RK 3737; BRENDA BR47824
- phosphoglycerate kinase (GTP) (EC 2.7.2.10); phosphoglycerate kinase (EC 2.7.2.3): GTP + 3-phospho-D-glycerate = GDP + 3-phospho-D-glyceroyl phosphate
   note: natural substrates
   ids: KEGG R01517; MetaCyc PHOSPHOGLYCERATE-KINASE-GTP-RXN; SABIO-RK 1687,9393; BRENDA BR48068
- carbamate kinase (EC 2.7.2.2): NH3 + hydrogencarbonate = carbamate + H2O
   note: natural substrates
   ids: MetaCyc RXN-19659; BRENDA BR52486
- branched-chain-fatty-acid kinase (EC 2.7.2.14); fatty acid kinase (EC 2.7.2.18); butyrate kinase (EC 2.7.2.7): ATP + 2-methylbutanoate = ADP + 2-methylbutanoyl phosphate
   note: natural substrates
   ids: MetaCyc RXN-21791; BRENDA BS358063
- acetate kinase (EC 2.7.2.1); branched-chain-fatty-acid kinase (EC 2.7.2.14); fatty acid kinase (EC 2.7.2.18); butyrate kinase (EC 2.7.2.7): ATP + pentanoate = ADP + pentanoyl phosphate
   note: natural substrates
   ids: MetaCyc RXN-21792; BRENDA BS358064
- branched-chain-fatty-acid kinase (EC 2.7.2.14); fatty acid kinase (EC 2.7.2.18); butyrate kinase (EC 2.7.2.7): ATP + isopentanoate = ADP + isopentanoyl phosphate
   note: natural substrates
   ids: MetaCyc RXN-21790; BRENDA BS358068
- fatty acid kinase (EC 2.7.2.18): ATP + Fatty acid <=> ADP + Acyl phosphate
   note: natural substrates, generic
   ids: MetaCyc RXN-19807; BRENDA BR53289
- [amino group carrier protein]-L-2-aminoadipate 6-kinase (EC 2.7.2.17): LysW-gamma-L-alpha-aminoadipate + ATP <=> LysW-gamma-L-alpha-aminoadipyl 6-phosphate + ADP
   note: natural substrates
   ids: 
- fatty acid kinase (EC 2.7.2.18): ATP + stearate = ADP + stearoyl phosphate
   note: natural substrates
   ids: MetaCyc RXN-19811
- fatty acid kinase (EC 2.7.2.18): ATP + palmitate = ADP + palmitoyl phosphate
   note: natural substrates
   ids: MetaCyc RXN-19812
- fatty acid kinase (EC 2.7.2.18): ATP + oleate = ADP + oleoyl phosphate
   note: natural substrates
   ids: MetaCyc RXN-19813
-  (EC 2.7.2): L-glycero-L-galacto-octuluronate + ATP = L-glycero-L-galacto-octuluronate-1-phosphate + ADP + H+
   note: natural substrates
   ids: MetaCyc RXN-21533
- fatty acid kinase (EC 2.7.2.18): a fatty acyl phosphate-[fatty acid-binding protein] + a fatty acid = a fatty acyl phosphate + a fatty acid-[fatty acid-binding protein]
   note: natural substrates, generic
   ids: BRENDA BR53291
- fatty acid kinase (EC 2.7.2.18): ATP + a fatty acid-[fatty acid-binding protein] = ADP + a fatty acyl phosphate-[fatty acid-binding protein]
   note: natural substrates, generic
   ids: BRENDA BR53290
- fatty acid kinase (EC 2.7.2.18): ATP + oleic acid = ADP + oleyl phosphate
   note: natural substrates
   ids: BRENDA BS458559
- phosphoglycerate kinase (EC 2.7.2.3): ATP + Beclin1 = ADP + Ser30-phosphorylated Beclin1
   note: natural substrates
   ids: BRENDA BS458517